A biochemical reaction

[Equation]
Quercetin + Oxygen <=> 2-Protocatechoylphloroglucinolcarboxylate + CO

[Compounds]
* Oxygen (C00007, O2)
* CO (C00237, CO)
* Quercetin (C00389, C15H10O7)
* 2-Protocatechoylphloroglucinolcarboxylate (C04524, C14H10O8)

[Substrate-product pairs]
* Quercetin / 2-Protocatechoylphloroglucinolcarboxylate (RC00656)

This reaction is quercetin:oxygen 2,3-oxidoreductase (decyclizing).
KEGG reaction R02156

[Enzymes]
* quercetin 2,3-dioxygenase (EC 1.13.11.24)

[Cross-references]
* RHEA: 15384
